(-)-menthol monooxygenase
Rhea reaction RHEA:11648

Enzyme classification: EC 1.14.13.46, (-)-menthol monooxygenase
Equation: (-)-menthol + NADPH + O2 + H(+) = 1,4-menthane-3,8-diol + NADP(+) + H2O
Participants:
- (-)-menthol [(−)-menthol]: CHEBI:15409; formula C10H20O, charge 0; SMILES CC(C)[C@@H]1CC[C@@H](C)C[C@H]1O
- NADPH [NADPH(4−)]: CHEBI:57783; formula C21H26N7O17P3, charge -4; SMILES NC(=O)C1=CN([C@@H]2O[C@H](COP(=O)([O-])OP(=O)([O-])OC[C@H]3O[C@@H](n4cnc5c(N)ncnc54)[C@H](OP(=O)([O-])[O-])[C@@H]3O)[C@@H](O)[C@H]2O)C=CC1
- O2 [dioxygen]: CHEBI:15379; formula O2, charge 0; SMILES O=O
- H(+) [hydron]: CHEBI:15378; formula H, charge 1; SMILES [H+]
- 1,4-menthane-3,8-diol [1β,3β,4α-p-menthane-3,8-diol]: CHEBI:16053; formula C10H20O2, charge 0; SMILES C[C@@H]1CC[C@@H](C(C)(C)O)[C@H](O)C1
- NADP(+) [NADP(3−)]: CHEBI:58349; formula C21H25N7O17P3, charge -3; SMILES NC(=O)c1ccc[n+]([C@@H]2O[C@H](COP(=O)([O-])OP(=O)([O-])OC[C@H]3O[C@@H](n4cnc5c(N)ncnc54)[C@H](OP(=O)([O-])[O-])[C@@H]3O)[C@@H](O)[C@H]2O)c1
- H2O [water]: CHEBI:15377; formula H2O, charge 0; SMILES O
Reaction SMILES (left to right): CC(C)[C@@H]1CC[C@@H](C)C[C@H]1O.NC(=O)C1=CN([C@@H]2O[C@H](COP(=O)([O-])OP(=O)([O-])OC[C@H]3O[C@@H](N4C=NC5=C4N=CN=C5N)[C@H](OP(=O)([O-])[O-])[C@@H]3O)[C@@H](O)[C@H]2O)C=CC1.O=O.[H+]>>C[C@@H]1CC[C@@H](C(C)(C)O)[C@H](O)C1.NC(=O)C1=CC=C[N+]([C@@H]2O[C@H](COP(=O)([O-])OP(=O)([O-])OC[C@H]3O[C@@H](N4C=NC5=C4N=CN=C5N)[C@H](OP(=O)([O-])[O-])[C@@H]3O)[C@@H](O)[C@H]2O)=C1.[H]O[H]
Status: approved, chemically balanced.
Gene Ontology function: GO:0047505 (-)-menthol monooxygenase activity
Cross-references: MetaCyc --MENTHOL-MONOOXYGENASE-RXN; KEGG R02178

Literature: PMID:2906604
